Curated chemical-gene interactions, Comparative Toxicogenomics Database (part 2 of 3)
Organism: Rattus norvegicus

- Methotrexate inhibits the reaction [the compound results in increased expression of CXCL2 protein] (PMID 32061742)
- Dexamethasone inhibits the reaction [the compound results in decreased expression of CYP2C19 mRNA] (PMID 21149847)
- Prednisolone inhibits the reaction [the compound results in decreased expression of CYP2C19 mRNA] (PMID 21149847)
- GW 506033X inhibits the reaction [the compound results in increased expression of EIF2AK2 mRNA] (PMID 26782432)
- GW 506033X inhibits the reaction [the compound results in increased expression of EIF2AK2 protein] (PMID 26782432)
- andrographolide inhibits the reaction [the compound results in increased expression of ELANE protein] (PMID 32061742)
- Methotrexate inhibits the reaction [the compound results in increased expression of ELANE protein] (PMID 32061742)
- Celecoxib inhibits the reaction [the compound results in increased expression of FASLG mRNA] (PMID 24932515)
- chrysin inhibits the reaction [the compound results in increased expression of FASLG mRNA] (PMID 24932515)
- Celecoxib inhibits the reaction [the compound results in increased expression of FSHB protein] (PMID 24932515)
- chrysin inhibits the reaction [the compound results in increased expression of FSHB protein] (PMID 24932515)
- Dexamethasone inhibits the reaction [the compound results in increased expression of FST mRNA] (PMID 21149847)
- phenethyl isothiocyanate inhibits the reaction [the compound results in increased expression of HDAC1 protein] (PMID 32289289)
- GW 506033X inhibits the reaction [the compound results in increased expression of HMGB1 mRNA] (PMID 26782432)
- GW 506033X inhibits the reaction [the compound results in increased expression of HMGB1 protein] (PMID 26782432)
- HTR2A protein promotes the reaction [[the compound results in increased activity of TRPV1 protein] which results in increased transport of Calcium] (PMID 16901936)
- HTR7 protein promotes the reaction [[the compound results in increased activity of TRPV1 protein] which results in increased transport of Calcium] (PMID 16901936)
- Capsaicin inhibits the reaction [the compound results in increased expression of ICAM1] (PMID 20600813)
- Oxidopamine inhibits the reaction [the compound results in increased expression of ICAM1] (PMID 20600813)
- Apigenin inhibits the reaction [the compound results in increased phosphorylation of IKBKB protein] (PMID 25935278)
- Diclofenac inhibits the reaction [the compound results in increased phosphorylation of IKBKB protein] (PMID 25935278)
- Celecoxib inhibits the reaction [the compound results in decreased expression of IL10 protein] (PMID 24932515)
- chrysin inhibits the reaction [the compound results in decreased expression of IL10 protein] (PMID 24932515)
- Indomethacin inhibits the reaction [the compound results in decreased expression of IL10 protein] (PMID 39182545)
- nuciferine inhibits the reaction [the compound results in decreased expression of IL10 protein] (PMID 39182545)
- 3-(4-methylphenylsulfonyl)-2-propenenitrile inhibits the reaction [the compound results in increased expression of IL17A protein] (PMID 27613480)
- Diclofenac inhibits the reaction [the compound results in increased expression of IL17A protein] (PMID 25450234)
- Indomethacin inhibits the reaction [the compound results in increased expression of IL17A mRNA] (PMID 25698669)
- Luteolin inhibits the reaction [the compound results in increased expression of IL17A protein] (PMID 25450234)
- Methotrexate inhibits the reaction [the compound results in increased expression of IL17A mRNA] (PMID 27613480)
- Methotrexate inhibits the reaction [the compound results in increased expression of IL17A protein] (PMID 27613480)
- [morin co-treated with Indomethacin] inhibits the reaction [the compound results in increased expression of IL17A mRNA] (PMID 25698669)
- morin inhibits the reaction [the compound results in increased expression of IL17A mRNA] (PMID 25698669)
- trikatu inhibits the reaction [the compound results in increased expression of IL17A mRNA] (PMID 27613480)
- trikatu inhibits the reaction [the compound results in increased expression of IL17A protein] (PMID 27613480)
- Apigenin inhibits the reaction [the compound results in increased expression of IL1B protein] (PMID 25935278)
- bisdemethoxycurcumin inhibits the reaction [the compound results in increased secretion of IL1B protein] (PMID 38056805)
- Curcumin inhibits the reaction [the compound results in increased secretion of IL1B protein] (PMID 38056805)
- Diclofenac inhibits the reaction [the compound results in increased expression of IL1B protein] (PMID 25450234, 25935278)
- the compound results in increased expression of and results in increased secretion of IL1B protein (PMID 32401927)
- Indomethacin inhibits the reaction [the compound results in increased expression of IL1B protein] (PMID 25698669, 39182545)
- Indomethacin promotes the reaction [morin inhibits the reaction [the compound results in increased expression of IL1B protein]] (PMID 25698669)
- Kalpaamruthaa inhibits the reaction [the compound results in increased expression of IL1B protein] (PMID 19330884)
- Luteolin inhibits the reaction [the compound results in increased expression of IL1B protein] (PMID 25450234)
- Methotrexate inhibits the reaction [the compound results in increased expression of IL1B mRNA] (PMID 27613480)
- Methotrexate inhibits the reaction [the compound results in increased expression of IL1B protein] (PMID 27613480)
- Methotrexate inhibits the reaction [the compound results in increased secretion of IL1B protein] (PMID 27613480)
- [morin co-treated with Indomethacin] inhibits the reaction [the compound results in increased expression of IL1B mRNA] (PMID 25698669)
- morin inhibits the reaction [the compound results in increased expression of IL1B mRNA] (PMID 25698669)
- morin inhibits the reaction [the compound results in increased expression of IL1B protein] (PMID 25698669)
- morin promotes the reaction [Indomethacin inhibits the reaction [the compound results in increased expression of IL1B protein]] (PMID 25698669)
- nuciferine inhibits the reaction [the compound results in increased expression of IL1B protein] (PMID 39182545)
- Plant Extracts inhibits the reaction [the compound results in increased expression of IL1B protein] (PMID 19330884)
- rhoifolin inhibits the reaction [the compound results in increased expression of and results in increased secretion of IL1B protein] (PMID 32401927)
- rhoifolin inhibits the reaction [the compound results in increased expression of IL1B mRNA] (PMID 32401927)
- trikatu inhibits the reaction [the compound results in increased expression of IL1B mRNA] (PMID 27613480)
- trikatu inhibits the reaction [the compound results in increased expression of IL1B protein] (PMID 27613480)
- trikatu inhibits the reaction [the compound results in increased secretion of IL1B protein] (PMID 27613480)
- cyanidin inhibits the reaction [the compound results in increased expression of IL23A protein] (PMID 32044269)
- andrographolide inhibits the reaction [the compound results in increased expression of IL6 protein] (PMID 32061742)
- Apigenin inhibits the reaction [the compound results in increased expression of IL6 protein] (PMID 25935278)
- bisdemethoxycurcumin inhibits the reaction [the compound results in increased secretion of IL6 protein] (PMID 38056805)
- Curcumin inhibits the reaction [the compound results in increased secretion of IL6 protein] (PMID 38056805)
- Diclofenac inhibits the reaction [the compound results in increased expression of IL6 protein] (PMID 25450234, 25935278)
- the compound results in increased expression of and results in increased secretion of IL6 protein (PMID 30025850, 32401927)
- Indomethacin inhibits the reaction [the compound results in increased expression of IL6 mRNA] (PMID 25698669)
- Luteolin inhibits the reaction [the compound results in increased expression of IL6 protein] (PMID 25450234)
- Methotrexate inhibits the reaction [the compound results in increased expression of and results in increased secretion of IL6 protein] (PMID 30025850)
- Methotrexate inhibits the reaction [the compound results in increased expression of IL6 mRNA] (PMID 27613480)
- Methotrexate inhibits the reaction [the compound results in increased expression of IL6 protein] (PMID 27613480, 32061742)
- Methotrexate inhibits the reaction [the compound results in increased secretion of IL6 protein] (PMID 27613480)
- [morin co-treated with Indomethacin] inhibits the reaction [the compound results in increased expression of IL6 mRNA] (PMID 25698669)
- morin inhibits the reaction [the compound results in increased expression of IL6 mRNA] (PMID 25698669)
- rhoifolin inhibits the reaction [the compound results in increased expression of and results in increased secretion of IL6 protein] (PMID 32401927)
- rhoifolin inhibits the reaction [the compound results in increased expression of IL6 mRNA] (PMID 32401927)
- trikatu inhibits the reaction [the compound results in increased expression of IL6 mRNA] (PMID 27613480)
- trikatu inhibits the reaction [the compound results in increased expression of IL6 protein] (PMID 27613480)
- trikatu inhibits the reaction [the compound results in increased secretion of IL6 protein] (PMID 27613480)
- Indomethacin inhibits the reaction [the compound results in increased expression of JUN mRNA] (PMID 25698669)
- Methotrexate inhibits the reaction [the compound results in increased expression of JUN mRNA] (PMID 27613480)
- [morin co-treated with Indomethacin] inhibits the reaction [the compound results in increased expression of JUN mRNA] (PMID 25698669)
- morin inhibits the reaction [the compound results in increased expression of JUN mRNA] (PMID 25698669)
- trikatu inhibits the reaction [the compound results in increased expression of JUN mRNA] (PMID 27613480)
- Dexamethasone inhibits the reaction [the compound results in increased expression of LCN2 mRNA] (PMID 21149847)
- Celecoxib inhibits the reaction [the compound results in increased expression of LHB protein] (PMID 24932515)
- chrysin inhibits the reaction [the compound results in increased expression of LHB protein] (PMID 24932515)
- Indomethacin inhibits the reaction [the compound results in increased phosphorylation of MAPK1 protein] (PMID 39182545)
- nuciferine inhibits the reaction [the compound results in increased phosphorylation of MAPK1 protein] (PMID 39182545)
- Indomethacin inhibits the reaction [the compound results in increased phosphorylation of MAPK3 protein] (PMID 39182545)
- nuciferine inhibits the reaction [the compound results in increased phosphorylation of MAPK3 protein] (PMID 39182545)
- andrographolide inhibits the reaction [the compound results in increased expression of MPO protein] (PMID 32061742)
- Celecoxib inhibits the reaction [the compound results in increased activity of MPO protein] (PMID 24932515)
- chrysin inhibits the reaction [the compound results in increased activity of MPO protein] (PMID 24932515)
- Indomethacin inhibits the reaction [the compound results in increased activity of MPO protein] (PMID 39182545)
- Methotrexate inhibits the reaction [the compound results in increased expression of MPO protein] (PMID 32061742)
- nuciferine inhibits the reaction [the compound results in increased activity of MPO protein] (PMID 39182545)
- bisdemethoxycurcumin inhibits the reaction [the compound results in increased phosphorylation of NFKB1 protein] (PMID 38056805)
- Curcumin inhibits the reaction [the compound results in increased phosphorylation of NFKB1 protein] (PMID 38056805)
- Apigenin inhibits the reaction [the compound results in increased phosphorylation of NFKBIA protein] (PMID 25935278)
- bisdemethoxycurcumin inhibits the reaction [the compound results in decreased expression of NFKBIA protein] (PMID 38056805)
- Curcumin inhibits the reaction [the compound results in decreased expression of NFKBIA protein] (PMID 38056805)
- Diclofenac inhibits the reaction [the compound results in increased phosphorylation of NFKBIA protein] (PMID 25935278)
- Indomethacin inhibits the reaction [the compound results in increased phosphorylation of NFKBIA protein] (PMID 39182545)
- nuciferine inhibits the reaction [the compound results in increased phosphorylation of NFKBIA protein] (PMID 39182545)
- rhoifolin inhibits the reaction [the compound results in increased phosphorylation of NFKBIA protein] (PMID 32401927)
- Diclofenac inhibits the reaction [the compound results in increased expression of NLRP1A protein] (PMID 25450234)
- Luteolin inhibits the reaction [the compound results in increased expression of NLRP1A protein] (PMID 25450234)
- Celecoxib inhibits the reaction [the compound results in increased expression of NOS2 protein] (PMID 24932515)
- chrysin inhibits the reaction [the compound results in increased expression of NOS2 protein] (PMID 24932515)
- Indomethacin inhibits the reaction [the compound results in increased expression of NOS2 mRNA] (PMID 25698669)
- Indomethacin inhibits the reaction [the compound results in increased expression of NOS2 protein] (PMID 39182545)
- Methotrexate inhibits the reaction [the compound results in increased expression of NOS2 mRNA] (PMID 27613480)
- [morin co-treated with Indomethacin] inhibits the reaction [the compound results in increased expression of NOS2 mRNA] (PMID 25698669)
- morin inhibits the reaction [the compound results in increased expression of NOS2 mRNA] (PMID 25698669)
- nuciferine inhibits the reaction [the compound results in increased expression of NOS2 protein] (PMID 39182545)
- trikatu inhibits the reaction [the compound results in increased expression of NOS2 mRNA] (PMID 27613480)
- Dexamethasone inhibits the reaction [the compound results in decreased expression of OBP3 mRNA] (PMID 21149847)
- Dexamethasone inhibits the reaction [the compound results in decreased expression of OMD mRNA] (PMID 21149847)
- Diclofenac inhibits the reaction [the compound results in increased expression of P2RX4 protein] (PMID 25450234)
- Luteolin inhibits the reaction [the compound results in increased expression of P2RX4 protein] (PMID 25450234)
- Apigenin inhibits the reaction [the compound results in increased expression of P2RX7 protein] (PMID 25935278)
- Diclofenac inhibits the reaction [the compound results in increased expression of P2RX7 protein] (PMID 25935278)
- [(N-(1-(((cyanoimino)(5-quinolinylamino) methyl) amino)-2,2-dimethylpropyl)-2-(3,4-dimethoxyphenyl)acetamide) binds to and results in decreased activity of P2RX7 protein] which results in decreased susceptibility to the compound (PMID 16982702)
- Dexamethasone inhibits the reaction [the compound results in decreased expression of PBSN mRNA] (PMID 21149847)
- Dexamethasone inhibits the reaction [the compound results in increased expression of PRLR mRNA] (PMID 21149847)
- Prednisolone inhibits the reaction [the compound results in increased expression of PRLR mRNA] (PMID 21149847)
- 3-(4-methylphenylsulfonyl)-2-propenenitrile inhibits the reaction [the compound results in increased expression of PTGS2 protein] (PMID 27613480)
- bisdemethoxycurcumin inhibits the reaction [the compound results in increased expression of PTGS2 protein] (PMID 38056805)
- Celecoxib inhibits the reaction [the compound results in increased expression of PTGS2 protein] (PMID 24932515)
- chrysin inhibits the reaction [the compound results in increased expression of PTGS2 protein] (PMID 24932515)
- Curcumin inhibits the reaction [the compound results in increased expression of PTGS2 protein] (PMID 38056805)
- Indomethacin inhibits the reaction [the compound results in increased expression of PTGS2 mRNA] (PMID 25698669)
- Indomethacin inhibits the reaction [the compound results in increased expression of PTGS2 protein] (PMID 25698669, 39182545)
- Indomethacin promotes the reaction [morin inhibits the reaction [the compound results in increased expression of PTGS2 protein]] (PMID 25698669)
- Methotrexate inhibits the reaction [the compound results in increased expression of PTGS2 mRNA] (PMID 27613480)
- Methotrexate inhibits the reaction [the compound results in increased expression of PTGS2 protein] (PMID 27613480)
- [morin co-treated with Indomethacin] inhibits the reaction [the compound results in increased expression of PTGS2 mRNA] (PMID 25698669)
- morin inhibits the reaction [the compound results in increased expression of PTGS2 mRNA] (PMID 25698669)
- morin inhibits the reaction [the compound results in increased expression of PTGS2 protein] (PMID 25698669)
- morin promotes the reaction [Indomethacin inhibits the reaction [the compound results in increased expression of PTGS2 protein]] (PMID 25698669)
- nuciferine inhibits the reaction [the compound results in increased expression of PTGS2 protein] (PMID 39182545)
- Resveratrol inhibits the reaction [the compound results in increased expression of PTGS2 protein] (PMID 24676467)
- trikatu inhibits the reaction [the compound results in increased expression of PTGS2 mRNA] (PMID 27613480)
- trikatu inhibits the reaction [the compound results in increased expression of PTGS2 protein] (PMID 27613480)
- Diclofenac inhibits the reaction [the compound results in increased expression of PYCARD protein] (PMID 25450234)
- Luteolin inhibits the reaction [the compound results in increased expression of PYCARD protein] (PMID 25450234)
- Dexamethasone inhibits the reaction [the compound results in decreased expression of RDH2 mRNA] (PMID 21149847)
- Prednisolone inhibits the reaction [the compound results in decreased expression of RDH2 mRNA] (PMID 21149847)
- 3-(4-methylphenylsulfonyl)-2-propenenitrile inhibits the reaction [the compound results in increased expression of and results in increased phosphorylation of RELA protein] (PMID 27613480)
- Apigenin inhibits the reaction [the compound results in increased phosphorylation of RELA protein] (PMID 25935278)
- Diclofenac inhibits the reaction [the compound results in increased phosphorylation of RELA protein] (PMID 25935278)
- the compound results in increased expression of and results in increased phosphorylation of RELA protein (PMID 27613480)
- Indomethacin inhibits the reaction [the compound results in increased expression of RELA mRNA] (PMID 25698669)
- Indomethacin inhibits the reaction [the compound results in increased expression of RELA protein] (PMID 25698669)
- Indomethacin inhibits the reaction [the compound results in increased phosphorylation of RELA protein] (PMID 39182545)
- Indomethacin promotes the reaction [morin inhibits the reaction [the compound results in increased expression of RELA protein]] (PMID 25698669)
- Methotrexate inhibits the reaction [the compound results in increased expression of and results in increased phosphorylation of RELA protein] (PMID 27613480)
- Methotrexate inhibits the reaction [the compound results in increased expression of RELA mRNA] (PMID 27613480)
- Methotrexate inhibits the reaction [the compound results in increased phosphorylation of RELA protein] (PMID 27613480)
- [morin co-treated with Indomethacin] inhibits the reaction [the compound results in increased expression of RELA mRNA] (PMID 25698669)
- morin inhibits the reaction [the compound results in increased expression of RELA mRNA] (PMID 25698669)
- morin inhibits the reaction [the compound results in increased expression of RELA protein] (PMID 25698669)
- morin promotes the reaction [Indomethacin inhibits the reaction [the compound results in increased expression of RELA protein]] (PMID 25698669)
- nuciferine inhibits the reaction [the compound results in increased phosphorylation of RELA protein] (PMID 39182545)
- rhoifolin inhibits the reaction [the compound results in increased phosphorylation of RELA protein] (PMID 32401927)
- trikatu inhibits the reaction [the compound results in increased expression of and results in increased phosphorylation of RELA protein] (PMID 27613480)
- trikatu inhibits the reaction [the compound results in increased expression of RELA mRNA] (PMID 27613480)
- trikatu inhibits the reaction [the compound results in increased phosphorylation of RELA protein] (PMID 27613480)
- Dexamethasone inhibits the reaction [the compound results in increased expression of RGS4 mRNA] (PMID 21149847)
- Prednisolone inhibits the reaction [the compound results in increased expression of RGS4 mRNA] (PMID 21149847)
- Dexamethasone inhibits the reaction [the compound results in increased expression of RT1-DB1 mRNA] (PMID 21149847)
- Dexamethasone inhibits the reaction [the compound results in increased expression of RUNX1 mRNA] (PMID 21149847)
- Dexamethasone inhibits the reaction [the compound results in increased expression of SCG2 mRNA] (PMID 21149847)
- Prednisolone inhibits the reaction [the compound results in increased expression of SCG2 mRNA] (PMID 21149847)
- Dexamethasone inhibits the reaction [the compound results in increased expression of SERPINA7 mRNA] (PMID 21149847)
- Dexamethasone inhibits the reaction [the compound results in decreased expression of SLC22A8 mRNA] (PMID 21149847)
- Prednisolone inhibits the reaction [the compound results in decreased expression of SLC22A8 mRNA] (PMID 21149847)
- Celecoxib inhibits the reaction [the compound results in decreased expression of STAR mRNA] (PMID 24932515)
- chrysin inhibits the reaction [the compound results in decreased expression of STAR mRNA] (PMID 24932515)
- cyanidin inhibits the reaction [the compound results in increased phosphorylation of STAT3 protein] (PMID 32044269)
- Dexamethasone inhibits the reaction [the compound results in increased expression of SULT2A2 mRNA] (PMID 21149847)
- Prednisolone inhibits the reaction [the compound results in increased expression of SULT2A2 mRNA] (PMID 21149847)
- Capsaicin inhibits the reaction [the compound results in increased expression of TAC1 mRNA] (PMID 7473211)
- the compound promotes the reaction [Capsaicin results in increased secretion of TAC1 protein] (PMID 14499429)
- Gabapentin inhibits the reaction [the compound promotes the reaction [Capsaicin results in increased secretion of TAC1 protein]] (PMID 14499429)
- Pregabalin inhibits the reaction [the compound promotes the reaction [Capsaicin results in increased secretion of TAC1 protein]] (PMID 14499429)
- the compound results in increased expression of and results in increased secretion of TGFB2 protein (PMID 30025850)
- Methotrexate inhibits the reaction [the compound results in increased expression of and results in increased secretion of TGFB2 protein] (PMID 30025850)
- cyanidin inhibits the reaction [the compound results in increased expression of TLR3 protein] (PMID 32044269)
- Indomethacin inhibits the reaction [the compound results in increased expression of TLR4 protein] (PMID 39182545)
- nuciferine inhibits the reaction [the compound results in increased expression of TLR4 protein] (PMID 39182545)
- 3-(4-methylphenylsulfonyl)-2-propenenitrile inhibits the reaction [the compound results in increased expression of TNF protein] (PMID 27613480)
- [Acetaminophen co-treated with Tramadol] inhibits the reaction [the compound results in increased expression of TNF protein] (PMID 17377112)
- andrographolide inhibits the reaction [the compound results in increased expression of TNF protein] (PMID 32061742)
- Apigenin inhibits the reaction [the compound results in increased expression of TNF protein] (PMID 25935278)
- bisdemethoxycurcumin inhibits the reaction [the compound results in increased secretion of TNF protein] (PMID 38056805)
- Celecoxib inhibits the reaction [the compound results in increased expression of TNF protein] (PMID 24932515)
- chrysin inhibits the reaction [the compound results in increased expression of TNF protein] (PMID 24932515)
- Curcumin inhibits the reaction [the compound results in increased secretion of TNF protein] (PMID 38056805)
- Diclofenac inhibits the reaction [the compound results in increased expression of TNF protein] (PMID 25450234, 25935278)

Compound: Freund's Adjuvant (MeSH D005620)
